# myosin VI
KEGG ortholog K10358
Symbol: MYO6

Pathways:
  Motor proteins (map04814)
  Pathogenic Escherichia coli infection (map05130)
  Salmonella infection (map05132)

Diseases:
  Deafness, autosomal dominant (H00604)
  Deafness, autosomal recessive (H00605)
  Bilateral sudden sensorineural hearing loss (H01705)

Functional classification:
  KEGG Orthology (KO) > Brite Hierarchies > Protein families: genetic information processing > Membrane trafficking
  KEGG Orthology (KO) > Brite Hierarchies > Protein families: signaling and cellular processes > Cytoskeleton proteins
  KEGG Orthology (KO) > Brite Hierarchies > Protein families: signaling and cellular processes > Exosome
  Membrane trafficking > Others > Actin-binding proteins > Myosins
  Cytoskeleton proteins > Eukaryotic cytoskeleton proteins > Actin filaments / Microfilaments > Actin-binding proteins > Myosins
  Exosome > Exosomal proteins > Exosomal proteins of other body fluids (saliva and urine)

Genes in model organisms:
  Homo sapiens (human): MYO6
  Mus musculus (house mouse): Myo6
  Drosophila melanogaster (fruit fly): jar
  Caenorhabditis elegans (nematode): spe-15, hum-8
  Rattus norvegicus (rat): Myo6
  Danio rerio (zebrafish): myo6b, myo6a

Cross-references:
  GO: 0000146

References:
  Wells AL et al. Myosin VI is an actin-based motor that moves backwards. Nature 401:505-8 (1999) doi:10.1038/46835
